Reaction: N(4)-(alpha-D-Man-(1->2)-alpha-D-Man-(1->2)-alpha-D-Man-(1->3)-[alpha-D-Man-(1->2)-alpha-D-Man-(1->3)-[alpha-D-Man-(1->2)-alpha-D-Man-(1->6)]-alpha-D-Man-(1->6)]-beta-D-Man-(1->4)-beta-D-GlcNAc-(1->4)-beta-D-GlcNAc)-L-asparaginyl-[protein] (N-glucan mannose isomer 9A1,2,3B1,2,3) + beta-D-glucose = N(4)-(alpha-D-Glc-(1->3)-alpha-D-Man-(1->2)-alpha-D-Man-(1->2)-alpha-D-Man-(1->3)-[alpha-D-Man-(1->2)-alpha-D-Man-(1->3)-[alpha-D-Man-(1->2)-alpha-D-Man-(1->6)]-alpha-D-Man-(1->6)]-beta-D-Man-(1->4)-beta-D-GlcNAc-(1->4)-beta-D-GlcNAc)-L-asparaginyl-[protein] + H2O
Not balanced or not checked.

The same reaction in each source database:
- Rhea: N(4)-(alpha-D-Glc-(1->3)-alpha-D-Man-(1->2)-alpha-D-Man-(1->2)-alpha-D-Man-(1->3)-[alpha-D-Man-(1->2)-alpha-D-Man-(1->3)-[alpha-D-Man-(1->2)-alpha-D-Man-(1->6)]-alpha-D-Man-(1->6)]-beta-D-Man-(1->4)-beta-D-GlcNAc-(1->4)-beta-D-GlcNAc)-L-asparaginyl-[protein] + H2O = N(4)-(alpha-D-Man-(1->2)-alpha-D-Man-(1->2)-alpha-D-Man-(1->3)-[alpha-D-Man-(1->2)-alpha-D-Man-(1->3)-[alpha-D-Man-(1->2)-alpha-D-Man-(1->6)]-alpha-D-Man-(1->6)]-beta-D-Man-(1->4)-beta-D-GlcNAc-(1->4)-beta-D-GlcNAc)-L-asparaginyl-[protein] (N-glucan mannose isomer 9A1,2,3B1,2,3) + beta-D-glucose

Names: mannosyl-oligosaccharide alpha-1,3-glucosidase
EC numbers: 3.2.1.207 (mannosyl-oligosaccharide alpha-1,3-glucosidase)
Source identifiers: Rhea 56000
MetaNetX MNXR170618
